Pathway: IMP biosynthesis via de novo pathway
Organism: Salinibacter ruber (strain DSM 13855 / M31)

Class: Purine metabolism

Sub-pathway: 5-amino-1-(5-phospho-D-ribosyl)imidazole from N(2)-formyl-N(1)-(5-phospho-D-ribosyl)glycinamide
Step 1 of 2: Phosphoribosylformylglycinamidine synthase subunit PurL, gene purL (SRU_2656), UniProt Q2RZ77, EC 6.3.5.3
  N(2)-formyl-N(1)-(5-phospho-beta-D-ribosyl)glycinamide + L-glutamine + ATP + H2O = 2-formamido-N(1)-(5-O-phospho-beta-D-ribosyl)acetamidine + L-glutamate + ADP + phosphate + H(+) [RHEA:17129]
  Location: Cytoplasm
  Evidence for the pathway: by sequence model
Step 1 of 2: Phosphoribosylformylglycinamidine synthase subunit PurQ, gene purQ (SRU_0521), UniProt Q2S567, EC 6.3.5.3, 3.5.1.2
  N(2)-formyl-N(1)-(5-phospho-beta-D-ribosyl)glycinamide + L-glutamine + ATP + H2O = 2-formamido-N(1)-(5-O-phospho-beta-D-ribosyl)acetamidine + L-glutamate + ADP + phosphate + H(+) [RHEA:17129]
  L-glutamine + H2O = L-glutamate + NH4(+) [RHEA:15889]
  Location: Cytoplasm
  Function: Part of the phosphoribosylformylglycinamidine synthase complex involved in the purines biosynthetic pathway. Catalyzes the ATP-dependent conversion of formylglycinamide ribonucleotide (FGAR) and glutamine to yield formylglycinamidine ribonucleotide (FGAM) and glutamate. The FGAM synthase complex is composed of three subunits. PurQ produces an ammonia molecule by converting glutamine to glutamate. PurL transfers the ammonia molecule to FGAR to form FGAM in an ATP-dependent manner. PurS interacts with PurQ and PurL and is thought to assist in the transfer of the ammonia molecule from PurQ to PurL.
  Evidence for the pathway: by sequence model
